# SRGN
Organism: Homo sapiens
Identifier: P10124
Protein name: Serglycin

Regulation collected from pathway and interaction resources:
E2F4 (Transcription factor E2F4) regulates transcription of SRGN [HTRIdb; PMID 17531812]
FOXP3 (Forkhead box protein P3) regulates transcription of SRGN [HTRIdb; PMID 20554955]
Binding partners, no direction known: ALB [HPRD, SPIKE; PMID 4062880, 16713569]; CCL3 [HPRD, SPIKE; PMID 8613703, 16713569]; GZMB [HINT, HPRD, SPIKE; PMID 10228010, 11911826, 12388539, 16713569]; PF4 [HPRD, SPIKE; PMID 8613703, 16713569]; SGTA [HPRD, HuRI, IntAct, SPIKE; PMID 16189514, 25416956, 32296183, 16713569]; UBQLN1 [HuRI, IntAct; PMID 25416956, 32296183]; UBQLN4 [HPRD, SPIKE; PMID 16713569]

Intercellular roles and location: adhesion, cell adhesion, extracellular, intracellular, plasma membrane, secreted